Benzoic Acid
Equus caballus, Comparative Toxicogenomics Database, MeSH D019817

Effects on cell and tissue processes:
- Benzoic Acid promotes the reaction [Tetradecanoylphorbol Acetate results in increased reactive oxygen species metabolic process], in Neutrophils (PMID 24060682)
